RHEA:36363: (9Z,12Z)-octadecadienoyl-CoA + 2 NADPH + 2 H(+) = (9Z,12Z)-octadecadien-1-ol + 2 NADP(+) + CoA

Left side:
- (9Z,12Z)-octadecadienoyl-CoA [linoleoyl-CoA(4−)]: CHEBI:57383; formula C39H62N7O17P3S, charge -4; SMILES CCCCC/C=C\C/C=C\CCCCCCCC(=O)SCCNC(=O)CCNC(=O)[C@H](O)C(C)(C)COP(=O)([O-])OP(=O)([O-])OC[C@H]1O[C@@H](n2cnc3c(N)ncnc32)[C@H](O)[C@@H]1OP(=O)([O-])[O-]
- 2 x NADPH [NADPH(4−)]: CHEBI:57783; formula C21H26N7O17P3, charge -4; SMILES NC(=O)C1=CN([C@@H]2O[C@H](COP(=O)([O-])OP(=O)([O-])OC[C@H]3O[C@@H](n4cnc5c(N)ncnc54)[C@H](OP(=O)([O-])[O-])[C@@H]3O)[C@@H](O)[C@H]2O)C=CC1
- 2 x H(+) [hydron]: CHEBI:15378; formula H, charge 1; SMILES [H+]
Right side:
- (9Z,12Z)-octadecadien-1-ol: CHEBI:73534; formula C18H34O, charge 0; SMILES CCCCC/C=C\C/C=C\CCCCCCCCO
- CoA [coenzyme A(4−)]: CHEBI:57287; formula C21H32N7O16P3S, charge -4; SMILES CC(C)(COP(=O)([O-])OP(=O)([O-])OC[C@H]1O[C@@H](n2cnc3c(N)ncnc32)[C@H](O)[C@@H]1OP(=O)([O-])[O-])[C@@H](O)C(=O)NCCC(=O)NCCS
- 2 x NADP(+) [NADP(3−)]: CHEBI:58349; formula C21H25N7O17P3, charge -3; SMILES NC(=O)c1ccc[n+]([C@@H]2O[C@H](COP(=O)([O-])OP(=O)([O-])OC[C@H]3O[C@@H](n4cnc5c(N)ncnc54)[C@H](OP(=O)([O-])[O-])[C@@H]3O)[C@@H](O)[C@H]2O)c1
Reaction SMILES (left to right): CCCCC/C=C\C/C=C\CCCCCCCC(=O)SCCNC(=O)CCNC(=O)[C@H](O)C(C)(C)COP(=O)([O-])OP(=O)([O-])OC[C@H]1O[C@@H](N2C=NC3=C2N=CN=C3N)[C@H](O)[C@@H]1OP(=O)([O-])[O-].NC(=O)C1=CN([C@@H]2O[C@H](COP(=O)([O-])OP(=O)([O-])OC[C@H]3O[C@@H](N4C=NC5=C4N=CN=C5N)[C@H](OP(=O)([O-])[O-])[C@@H]3O)[C@@H](O)[C@H]2O)C=CC1.NC(=O)C1=CN([C@@H]2O[C@H](COP(=O)([O-])OP(=O)([O-])OC[C@H]3O[C@@H](N4C=NC5=C4N=CN=C5N)[C@H](OP(=O)([O-])[O-])[C@@H]3O)[C@@H](O)[C@H]2O)C=CC1.[H+].[H+]>>CCCCC/C=C\C/C=C\CCCCCCCCO.NC(=O)C1=CC=C[N+]([C@@H]2O[C@H](COP(=O)([O-])OP(=O)([O-])OC[C@H]3O[C@@H](N4C=NC5=C4N=CN=C5N)[C@H](OP(=O)([O-])[O-])[C@@H]3O)[C@@H](O)[C@H]2O)=C1.NC(=O)C1=CC=C[N+]([C@@H]2O[C@H](COP(=O)([O-])OP(=O)([O-])OC[C@H]3O[C@@H](N4C=NC5=C4N=CN=C5N)[C@H](OP(=O)([O-])[O-])[C@@H]3O)[C@@H](O)[C@H]2O)=C1.CC(C)(COP(=O)([O-])OP(=O)([O-])OC[C@H]1O[C@@H](N2C=NC3=C2N=CN=C3N)[C@H](O)[C@@H]1OP(=O)([O-])[O-])[C@@H](O)C(=O)NCCC(=O)NCCS
Status: approved, chemically balanced.
Specific form of: a fatty acyl-CoA + 2 NADPH + 2 H(+) = a long-chain primary fatty alcohol + 2 NADP(+) + CoA (RHEA:36303)

Enzymes curated in Swiss-Prot (6 proteins, 6 organisms):
- Mus musculus (Mouse): Far1, Fatty acyl-CoA reductase 1 (Q922J9; physiological direction left-to-right; experimental; PMID:15220348)
- Gallus gallus (Chicken): FAR1, Fatty acyl-CoA reductase 1 (Q5ZM72; physiological direction left-to-right; by similarity)
- Homo sapiens (Human): FAR1, Fatty acyl-CoA reductase 1 (Q8WVX9; physiological direction left-to-right; by similarity)
- Pongo abelii (Sumatran orangutan) (Pongo pygmaeus abelii): FAR1, Fatty acyl-CoA reductase 1 (Q5R834; physiological direction left-to-right; by similarity)
- Rattus norvegicus (Rat): Far1, Fatty acyl-CoA reductase 1 (Q66H50; physiological direction left-to-right; by similarity)
- Xenopus laevis (African clawed frog): far1, Fatty acyl-CoA reductase 1 (Q7ZXF5; physiological direction left-to-right; by similarity)

Literature: PMID:15220348
